Sult2a1 (MGI:MGI:98430)
Organism: Mus musculus
Type: Gene Ontology causal activity model

Annotated activities:
- Sult2a1 acts causally upstream of or within sulfation [PMID 19548878]
- Sult2a1 has sulfotransferase activity [PMID 19548878]